A lipid-related gene of Rattus norvegicus (LIPID MAPS Proteome Database).

EC Number: 2.3.1.199
Catalytic Activity: A very-long-chain acyl-CoA + malonyl-CoA = CoA + a very-long-chain 3-oxoacyl-CoA + CO(2).
Function: Condensing enzyme that catalyzes the synthesis of saturated and polyunsaturated very long chain fatty acids. Highest activity toward C18 acyl-CoAs (By similarity)
Similarity: Belongs to the ELO family
Subcellular Location: Endoplasmic reticulum membrane {ECO:0000250}; Multi-pass membrane protein .
KEGG pathways: Fatty acid biosynthesis, elongation, endoplasmic reticulum; Fatty acid elongation
Reactome pathways: Fatty acid, triacylglycerol, and ketone body metabolism; Fatty Acyl-CoA Biosynthesis; Metabolism; Metabolism of lipids and lipoproteins; Synthesis of very long-chain fatty acyl-CoAs; Triglyceride Biosynthesis
GO function: transferase activity (IEA)
GO process: fatty acid biosynthetic process (IEA)
GO component: endoplasmic reticulum (IEA); integral component of membrane (IEA)
Domains: ELO family

This is Elovl7, ELOVL fatty acid elongase 7 (Rattus norvegicus).